Stimulation of TLR7/8 in dendric cells leading to Psoriatic skin disease
Adverse outcome pathway 313, AOP-Wiki. Short name: Skin disease by stimulation of TLR7/8
OECD status: Under Development

Abstract:
Toll-like receptor (TLR) 7 and TLR8 are pattern recognition receptors that are known to activate antiviral reaction of immune system, hyperactivation of which can lead to psoriatic skin disease when hyperactivation of them occurred. The relationship between TLR7/8 and immune functions is well understood, and antiviral compound that work by stimulating TLR7/8 have been developed. TLR7/8 agonists such as imidazoquinolin compounds stimulate these TLRs through the formation of homodimer. This signal activates the IL-23/IL-17 axis, which leads to psoriasis and other related skin diseases.
Activation of the IL-23 / IL-17 axis and causes abnormal proliferation and inflammation of the epidermis, which is a pathological condition of psoriasis. This AOP shows an association between TLR7 / 8 stimulation and psoriatic skin disease.
TLR7-mediated signaling in plasmacytoid dendric cells (pDC) is mediated in a MyD88-dependent fashion, which initiates an IRF7, IRAK1, TRAF6, TRAF3, and IKKα-mediated response, secreting vast amounts of IFN type 1. Similarly, upon engagement of ligands in endosomes, TLR8 initiate the MyD88-dependent pathway culminating in synthesis and release of proinflammatory mediators, such as TNF-α via NF-κB activation. IFN-α and TNF-α cooperatively mature myeloid dendritic cells. TLR7/8 agonist stimulates a specific population of inflammatory dermal dendritic cells referred as TNF and inducible nitric oxide synthase–expressing DCs (Tip-DCs) to produce IL-23 after maturation by enhanced transcriptional activity.
IL-23R is mainly expressed in Th17 cells. In chronic psoriasis, the cytokines IL-12 and IL-23 produced by resident DC are the main causes. Not only does the expression of IL-23 increases in the skin tissue of the lesion, Th17 cells also increase.
Mature Th17 cells are activated by IL-23 stimulation. Signaling through IL-23 produces cytokines IL-17 and IL-22 that mediate the psoriasis response and promote neutrophil migration into the epidermis, epidermal cell proliferation, and similar responses, which lead to the development of a psoriasis rash. In mice, psoriasis-like hyperplasia is induced by the application of IL-23 but does not occur in IL-17A and IL-22 KO mice, so IL-17A and IL-22 play an important role downstream of IL-23.
IL-17 receptor form heterodimers, and IL-17RA / IL-17RC appears in a variety of cells, including fibroblasts and epidermal cells. IL-17RE / IL-17RA expressed in epidermal cells and IL-17C binding are also important in the pathology of psoriasis. Immunohistochemically, IL-17A is expressed only in cells of the dermal papilla layer, while IL-17C is widely expressed in cells such as hyperproliferative overexpressed keratinocytes, leukocytes, and vascular endothelial cells. IL-17C produces keratinocytes by bacterial stimulation and further stimulates keratinocytes to induce the production of various cytokines and chemokines. Keratinocytes are known to be self-activated by IL-17C.
IL-17 and IL-22 secreted from Th17 act on keratinocytes, causing abnormalities in keratinocytes through the secretion of inflammatory cytokines, chemokines, growth factors, and antimicrobial peptides, and thereby exacerbating the skin symptoms of psoriasis.
The creation of this AOP began with an examination of important event relationships brought about by TLR7 / 8 activity due to environmental or genetic factors and resulting in abnormal differentiation of keratinocytes, which leads to thickening of the epidermis and its resultant autoimmune skin disease, psoriasis

Events in order:
1. Molecular initiating event: Stimulation, TLR7/8 [molecular level]
2. Key event: Maturation of TNF/iNOS-Producing Dendritic Cells [cellular level]
3. Key event: Increase, IL-23 from matured dendritic cells [cellular level]
4. Key event: Th17 cell migration and inflammation induction [cellular level]
5. Adverse outcome: Psoriatic skin disease [individual level]

Causal links:
- Stimulation, TLR7/8 -> Increase, IL-23 from matured dendritic cells (adjacent, evidence high, quantitative understanding high)
- Increase, IL-23 from matured dendritic cells -> Th17 cell migration and inflammation induction (adjacent, evidence high, quantitative understanding high)
- Th17 cell migration and inflammation induction -> Psoriatic skin disease (adjacent, evidence high, quantitative understanding high)

Prototypical stressors: Imiquimod (CAS 99011-02-6); Resiquimod (CAS 144875-48-9)

Taxa (evidence): Homo sapiens (high), Mus musculus (moderate)
Life stages: All life stages
Sex: Mixed (high)

Background:
Psoriasis is an chronic autoimmune disease characterized by chronic epithelial inflammatory disease induced by environmental factors such as infection, stress, smoking or alcohol consumption as well as by genetic factors. The onset of psoriasis has been reported to be triggered by drugs and chemical substances use, including beta-blockers, chloroquine, lithium, ACE inhibitors, indomethacin, terbinafine, and interferon alpha. Diagnosis is based on the type and distribution of the lesions.
Psoriasis occurs when abnormal differentiation (keratosis) of keratinocytes leads to thickening of the epidermis. Patients often exhibit an erythema with a clear border and epidermal hyperplasia, stratum corneum hyperplasia, heterocytosis in the stratum corneum, mixed skin moist cells of neutrophilic granulocytes and T cells in the epidermis. Dendritic cells (DC) and macrophages are associated with silver-white plaque. Neutrophilic effusion (Munro microabscesses) are observed in the epidermis, and CD8+ T cells (Tc17) increase the expression of angiogenesis related genes.
The main therapeutic agents are mild topical treatments such as emollients, salicylic acid, coal tar preparations, anthralin, corticosteroids, vitamin D3 derivatives, retinoids, calcineurin inhibitors or tazarotene. UV therapy is also used for moderate or severe psoriasis. Widespread psoriasis is treated with systemic therapies such as immunomodulators methotrexate, cyclosporin, retinoids and other immunosuppressants used alone or in combination.
Although there are stressors that are well known to induce psoriasis-like skin inflammation in mice, this AOP is based primarily on an understanding of stimulation caused by imiquimod, resiquimod or LL37-selfRNA complexes, for which a significant body of scientific literature has been published.
As a test model for psoriasis, an Autoimmune skin disease, mouse tests that induce skin inflammation like psoriasis are frequently conducted using the imidazoquinoline derivative imiquimod. This AOP is primarily based on an understanding of stimuli caused by imiquimod, resiquimod, or LL37-selfRNA complexes.
Imiquimod is derived from imidazoquinoline and is often used to create mouse models. It is our hope that this AOP will contribute to greater knowledge about the development of psoriatic skin diseases that start from stimulation of TLR as well as the development of new treatment targets for psoriasis.

Regulatory relevance (Psoriatic skin disease):
Psoriasis model mice have been developed as a tool for understanding the etiology of this disease and as a preclinical model. Five representative models are based on K14-amphiregulin, K5-Stat3C, K5-Tie2, K5-TGF-β1, and imiquimod. There were statistically significant similarities between the gene expression patterns associated with epidermal development and keratinization in these models and the gene expression patterns in human psoriasis. Direct high-level activation of keratinocytes via autoclean growth factor (amphiregulin) has the ability to induce cytokine-related genetic circuits that closely resemble human psoriasis. Through transgenes, inward mutations (CARD14), injury, and exposure to specific T cell-producing cytokines, activated keratinocytes induce and lead to a chronic inflammatory response that is highly consistent with psoriasis. However, there were frequent differences in the expression of immune-related genes between the models. (Cook PW et al. 1997)

Overall assessment:
TLR7/8 is stimulated when imidazoquinolin compounds or stimilar agonists from homodimers TLR7-mediated signaling in plasmacytoid dendritic cells (pDC) is mediated in a MyD88-dependent fashion, which initiates an IRF7, IRAK1, TRAF6, TRAF3, and IKKα-mediated response,thereby secreting large amounts of IFN-α. Similarly, the engagement of ligands in endosomescauses TLR8 initiate the MyD88-dependent pathway, culminating in synthesis and release of TNF-a and other proinflammatory mediators, via NF-κB activation.
IFN-α and TNF-α cooperatively mature myeloid dendritic cells. TLR7/8 agonist stimulates a specific population of inflammatory dermal dendritic cells referred as Tip-DCs to produce IL-23 after maturation by enhanced transcriptional activity.
Naive T cells differentiate into Naive Th17 by both IL-6 and TGF-β cells that express the transcription factors ROR-γt, ROR-α, and STAT3. These naive Th17 cells are self-activated by IL-21 in an autocrine manner and mature into Th17 cells which express IL-23 receptor on cell surface. Mature Th17 cells are activated by IL-23 stimulation. IL-23-mediated signal transduction produces cytokines IL-17.
IL-17 mediates the psoriasis response, promoting such activities as neutrophil migration to the epidermis,and proliferation of epidermal cells, which leads to the outbreak of psoriasis rash. Thus, psoriatic skin is induced mainly by overproduction of IL-17, which leads to a variety of adverse effects. We have identified a number of key events (KEs) along this pathway and created an AOP for stimulation of TLR7/8 that leads to psoriatic skin disease based on these key event relationships(KERs).

Domain of applicability:
The proposed AOP for psoriasis-like skin thickening resulting from abnormal differentiation of keratinocytes, starting with Toll-like receptor (TLR) 7/8 activity, is independent of life stage, gender, or age (Lowes et al. 2007). The pathogenesis of psoriasis, an autoimmune disease, is genetically predisposed (3), but the autoantigen that causes psoriasis has not been identified (Zaba et al. 2008). Other causes of psoriasis are caused by external and internal triggers such as mild trauma, sunburn, infection, systemic drugs, and stress (Hansel et al. 2011). Stimulation of TLR7 / 8 releases INF-α and TNF-α in large amounts to produce IL-23, and Th17 cells mature by the stimulation to produce IL-17 and IL-22. In psoriasis skin formation, cytokines such as TNF-α, IL-23, and IL-17 work continuously. Since TNF-α inhibitors significantly suppressed IL-17A and IL-23p19 expression in psoriatic eruptions (Leonardi et al. 2012), by suppressing self-activation of Tip-DC by TNF-α, It can be seen that IL-23 and IL-17A production was suppressed. Anti-IL-17 and anti-IL-17RA antibodies suppress IL-17A and IL-17C, which are highly expressed in psoriatic eruptions. In particular, anti-IL-17RA antibody has been shown to normalize the expression of keratinocyte-related genes and IL-17C production two weeks after administration, followed by normalization of IL-17A production from leukocytes.
In mice, subcutaneous administration of IL-23 induced psoriatic eruption and IL-17A expression (K. A. et al. 2013), and IL-17C transgenic mice overexpressing IL-17C in keratinocytes showed psoriatic eruption. As shown in (8), the reaction of psoriasis-like eruption occurs in mice due to the chain of stimulation to T cells and epidermal cells starting from TLR.

Essentiality of the key events:
Stressor, MIE and later events:MyD88 knock out(KO) mice
TLR7 (TLR7 / 8 in human) recognizes the imidazoquinoline derivative, binds to the adapter molecule MyD88, activates IRAKs (IL-1 receptor associated kinases), interacts with TRAF6 (TNF receptor associated factor 6) and IKK (Activates the IκB kinase complex). It phosphorylates IκB, induces its degradation, and transfers the transcription factor NF-κB to the nucleus. This pathway is called MyD88-dependent pathway and is essential for the production of inflammatory cytokines such as TNF-α (Akira S, Takeda K .: Nat Rev Immunol. Jul; 4: 499-511, 2004). When pDC is stimulated with a TLR7 / 8 ligand, the transcription factor IRF7 constitutively expressing pDC and MyD88 associate directly. IRF7 activity does not occur when pDCs of MyD88 KO mice are stimulated with TLR7 / 8 ligand. IRF7 is also activated by binding to TRAF6, leading to IFN-α production, which requires the Myd88 / TRAF6 / IRF7 complex. (Satoshi U, Shizuo A: Virus 54; 2: 145-152,2004)
Imiquimod 5% cream was applied to the left flank of female SKH-1 hairless mice (25 g body weight). The IFN-α and TNF-α concentrations in the skin after 1 and 2 hours of application increased these concentrations compared to the untreated skin.
In C57BL / 6 mice (8-12 weeks old) sensitized with 0.5% dinitrofluorobenzene (DNFB) as an antigen, imiquimod 5% cream was applied to the auricle once a day for 3 days. The application of imiquimod 5% cream promoted edema of the ears of mice (promoted DTH) compared to the base cream group. Imiquimod activates antigen-specific T cells by topical application to the skin. (Beserna Cream Interview Form Mochida Pharmaceutical Co., Ltd.)
KE-1 and later event:IL-17, IL-22 KO mice
In mice, psoriasis-like hyperplasia is induced by the application of IL-23, but this effect does not occur in IL-17A and IL-22 KO mice. IL-17A deficient mice show little epidermal hyperplasia after intradermal administration of IL-23. WT mice treated with anti-IL-17A Ab did not show IL-23-induced epidermal hyperplasia. IL-17 KO mice treated with IL-23 do not induce TNF-α mRNA and do not cause epidermal thickening. IL-22 did not increase in IL-17-/-mice after IL-23 administration, and IL-17 clearly increased in IL-22-/-mice. In IL-17-/-, IL-22-/-and WT mice treated with IL-23, immunohistochemically CD3 + T cells, CD11c (dendritic cells), F4 / 80 (macrophages), Gr-1 (Neutrophils) were analyzed. There was no difference in F4 / 80 and Gr-1 + cells in IL-17A-/-compared to WT mice, and CD3 + T cells decreased, but there was no obvious difference in IL-22-/-mice .
These data suggest that cytokines alone are not sufficient to mediate IL-23-induced epidermal changes, and that IL-17 and IL-22 are downstream mediators of mouse skin IL-23-induced changes. Therefore, Th17 cytokines are required for the generation of IL-23-mediated skin lesions.
KE-2 and later events: Mouse psoriasis-like dermatitis model
When TPA (12-O-tetradecanoy1phorbol-13-acetate) on the dorsal skin of K14 / mIL-1F6 gene-modified mice overexpress mouse IL-1F6 (IL-36a) selectively under the keratin 14 promoter was applied, skin pathological findings specific to psoriasis were observed, such as epidermal hyperplasia, epidermal exfoliation and micro-abscess formation, and wet inflammatory cells in the dermis. Quantitative RT-PCR measures mRNA expression levels of inflammatory chemokines and cytokines in skin tissues, and includes inflammatory chemokines: CCL3, CCL4, CXCL10, CXCL1, and cytokines: IL-23, IL-12, IL-1β, etc. These expressions were elevated. (Kyowa Hakko Kirin Co., Ltd.)